Organism: Homo sapiens

Regulation collected from pathway and interaction resources:
TGFBR1 (TGF-beta receptor type-1) acts on [this gene product] [HPRD, PhosphoPoint; PMID 15761153]
Binding partners, no direction known: SAT1 [HINT, HPRD, HuRI, IntAct, SPIKE; PMID 33961781, 16189514, 31515488, 32296183]; [this gene product] [HINT, HuRI, IntAct; PMID 16596569, 17850744, 25416956, 31515488, 32296183]

Intercellular roles and location: intracellular

Target: SAT2
Identifier: Q96F10
Protein name: Thialysine N-epsilon-acetyltransferase